Organism: Arabidopsis thaliana
Source: PlantGSEA

Genes (26):
ALB1, AT5G63290, CH1, CHLI2, CHLM, CRD1, FC2, G4, GSA1, GSA2, GUN5, HEMA1, HEMA2, HEMA3, HEMB1, HEMC, HEME1, HEME2, HEMG2, HO2, HO4, HY2, POR C, PORB, PPOX,
UPM1

Gene list: SHIN_CHLOROPHYLL_PIFQ(D)/COL-0(D)_UP
Up-regulated expressions of chlorophyll biosynthetic genes in pifQ(D)/Col-0(D) (Table S4 PubmedID:19380720)
Collection: Literature
